CCL17: innate immunity interactions
Curated in InnateDB. Organism: Homo sapiens.

CCL17 interacts with CCR4 (physical association). experimental interaction detection, PMID 10498628; biochemical, PMID 9169480; biochemical, PMID 9430724; experimental interaction detection, PMID 9169459; experimental interaction detection, PMID 10488147; saturation binding, lymphocyte, chronic myeloid leukemia cell line, PMID 9169480
CCL17 interacts with Darc (physical association). competition binding, endothelial cell line, PMID 13679391
CCL17 interacts with POLR2F (transcriptional regulation; CCL17 dna). chromatin immunoprecipitation assay, lymphocyte, Burkitt lymphoma cell line, PMID 23994473
CCL17 interacts with RELB (physical association; CCL17 dna). chromatin immunoprecipitation assays, dendritic cell, bone marrow, PMID 19122653
CCL17 interacts with STAT6 (physical association; CCL17 dna). unspecified method, PMID 16810739; chromatin immunoprecipitation assay, T cell, peripheral blood mononuclear cell, PMID 16810739
CCL17 interacts with VCAM1 (physical association). saturation binding, PMID 12193695